A KEGG ortholog group

Functional classification:
KEGG Orthology (KO) > Brite Hierarchies > Protein families: metabolism > Polyketide biosynthesis proteins
Polyketide biosynthesis proteins > Polyketide synthase (PKS) > Modular type I PKS > trans-AT PKS > Macrolactin PKS

Name of this ortholog: macrolactin polyketide synthase MlnG
KEGG ortholog K25847
Symbol: mlnG

Cross-references:
COG: COG3321 COG1028 COG0236

References:
Schneider K et al. Macrolactin is the polyketide biosynthesis product of the pks2 cluster of Bacillus amyloliquefaciens FZB42. J Nat Prod 70:1417-23 (2007) PMID:17844999
Chen XH et al. Structural and functional characterization of three polyketide synthase gene clusters in Bacillus amyloliquefaciens FZB 42. J Bacteriol 188:4024-36 (2006) PMID:16707694
